5-methyl-1-naphthoate,NADPH:oxygen oxidoreductase (3-hydroxylating)
KEGG reaction R10725

## Equation
5-Methyl-1-naphthoate + NADPH + H+ + Oxygen <=> 3-Hydroxy-5-methyl-1-naphthoate + NADP+ + H2O

## Compounds
* H2O (C00001, H2O)
* NADPH (C00005, C21H30N7O17P3)
* NADP+ (C00006, C21H29N7O17P3)
* Oxygen (C00007, O2)
* H+ (C00080, H)
* 5-Methyl-1-naphthoate (C20803, C12H10O2)
* 3-Hydroxy-5-methyl-1-naphthoate (C20805, C12H10O3)

## Substrate-product pairs
* NADPH / NADP+ (RC00001)
* 5-Methyl-1-naphthoate / 3-Hydroxy-5-methyl-1-naphthoate (RC00490)

## Enzymes
* 5-methyl-1-naphthoate 3-hydroxylase (EC 1.14.13.189)

## Cross-references
* RHEA: 41455
